Left side:
- adenosine 3',5'-bisphosphate [adenosine 3',5'-bismonophosphate(4−)] (outside): CHEBI:58343; formula C10H11N5O10P2, charge -4; SMILES Nc1ncnc2c1ncn2[C@@H]1O[C@H](COP(=O)([O-])[O-])[C@@H](OP(=O)([O-])[O-])[C@H]1O
- NAD(+) [NAD(1−)] (inside): CHEBI:57540; formula C21H26N7O14P2, charge -1; SMILES NC(=O)c1ccc[n+]([C@@H]2O[C@H](COP(=O)([O-])OP(=O)([O-])OC[C@H]3O[C@@H](n4cnc5c(N)ncnc54)[C@H](O)[C@@H]3O)[C@@H](O)[C@H]2O)c1
Right side:
- adenosine 3',5'-bisphosphate [adenosine 3',5'-bismonophosphate(4−)] (inside): CHEBI:58343; formula C10H11N5O10P2, charge -4; SMILES Nc1ncnc2c1ncn2[C@@H]1O[C@H](COP(=O)([O-])[O-])[C@@H](OP(=O)([O-])[O-])[C@H]1O
- NAD(+) [NAD(1−)] (outside): CHEBI:57540; formula C21H26N7O14P2, charge -1; SMILES NC(=O)c1ccc[n+]([C@@H]2O[C@H](COP(=O)([O-])OP(=O)([O-])OC[C@H]3O[C@@H](n4cnc5c(N)ncnc54)[C@H](O)[C@@H]3O)[C@@H](O)[C@H]2O)c1
Reaction SMILES (left to right): NC1=NC=NC2=C1N=CN2[C@@H]1O[C@H](COP(=O)([O-])[O-])[C@@H](OP(=O)([O-])[O-])[C@H]1O.NC(=O)C1=CC=C[N+]([C@@H]2O[C@H](COP(=O)([O-])OP(=O)([O-])OC[C@H]3O[C@@H](N4C=NC5=C4N=CN=C5N)[C@H](O)[C@@H]3O)[C@@H](O)[C@H]2O)=C1>>NC1=NC=NC2=C1N=CN2[C@@H]1O[C@H](COP(=O)([O-])[O-])[C@@H](OP(=O)([O-])[O-])[C@H]1O.NC(=O)C1=CC=C[N+]([C@@H]2O[C@H](COP(=O)([O-])OP(=O)([O-])OC[C@H]3O[C@@H](N4C=NC5=C4N=CN=C5N)[C@H](O)[C@@H]3O)[C@@H](O)[C@H]2O)=C1
Status: approved, transport across a membrane, chemically balanced.

Enzymes curated in Swiss-Prot (2 proteins, 2 organisms):
- Homo sapiens (Human): SLC25A17, Peroxisomal membrane protein PMP34 (O43808; experimental; PMID:22185573)
- Mus musculus (Mouse): Slc25a17, Peroxisomal membrane protein PMP34 (O70579; by similarity)

Literature: PMID:22185573

These participants make up RHEA:73171: adenosine 3',5'-bisphosphate(out) + NAD(+)(in) = adenosine 3',5'-bisphosphate(in) + NAD(+)(out)
Comment: According to PMID:22185573, it is not clear if the antiporter activity is affected by the membrane potential or by the proton electrochemical gradient.
